Peroxisomal fatty acid beta-oxidation in Candida tropicalis (Yeast)

Class: Lipid metabolism

Member: Acyl-coenzyme A oxidase 2, gene POX2, UniProt P11356, EC 1.3.3.6
  a 2,3-saturated acyl-CoA + O2 = a (2E)-enoyl-CoA + H2O2 [RHEA:38959]
  Cofactors: FAD
  Location: Peroxisome
Member: Acyl-coenzyme A oxidase 4, gene POX4, UniProt P06598, EC 1.3.3.6
  a 2,3-saturated acyl-CoA + O2 = a (2E)-enoyl-CoA + H2O2 [RHEA:38959]
  Cofactors: FAD
  Location: Peroxisome
Member: Acyl-coenzyme A oxidase 5, gene POX5, UniProt P08790, EC 1.3.3.6
  a 2,3-saturated acyl-CoA + O2 = a (2E)-enoyl-CoA + H2O2 [RHEA:38959]
  Cofactors: FAD
  Location: Peroxisome
